BDNF (brain-derived neurotrophic factor)
Signalling relations curated in SPIKE. Organism: Homo sapiens.

- Member of: NGFs (family)
- Upstream: POU4F3 activates (+) BDNF by transcription regulation [Clough 2004, PMID 15465029]
- Upstream: mir-1 inhibits (-) BDNF [Lewis 2003, PMID 14697198]
- Upstream: AP-1_I activates (+) BDNF by transcription regulation [Zhang 2002, PMID 11925568]
- Upstream: HTT inhibits (-) BDNF by transcription regulation. Extracted automatically from Kegg XML filespath:hsa05040
- Interacts with: NTF3 (Y2H) [PMID 7703225, 17145710]; NTF4 (IP) [PMID 7703225, 16189514]